CLEC4M (C-type lectin domain family 4, member M)
Signalling relations curated in SPIKE. Organism: Homo sapiens.

Interacts with: CEACAM1 (IP) [PMID 16246332]; ITGAM (IP) [PMID 16246332]